MNXR203145: reaction in the MetaNetX namespace

Reaction: CMP (MNXM1103302) + H(+) (MNXM1) + 1-octadecanoyl-2-(5Z,8Z,11Z,14Z)-eicosatetraenoyl-sn-glycero-3-phosphoethanolamine (MNXM71618) = CDP-ethanolamine (MNXM1103456) + 1-octadecanoyl-2-(5Z,8Z,11Z,14Z-eicosatetraenoyl)-sn-glycerol (MNXM49525)
Mass and charge balanced.
Compounds:
- CMP (MNXM1103302; chebi:60377), C9H12N3O8P, charge -2, SMILES NC1=NC(=O)N([C@@H]2O[C@H](COP(=O)([O-])[O-])[C@@H](O)[C@H]2O)C=C1
- H(+) (MNXM1; mnx:PROTON), H, charge 1, SMILES [H+]
- 1-octadecanoyl-2-(5Z,8Z,11Z,14Z)-eicosatetraenoyl-sn-glycero-3-phosphoethanolamine (MNXM71618; chebi:78268), C43H78NO8P, charge 0, SMILES CCCCC/C=C\C/C=C\C/C=C\C/C=C\CCCC(=O)O[C@H](COC(=O)CCCCCCCCCCCCCCCCC)COP(=O)([O-])OCC[NH3+]
- CDP-ethanolamine (MNXM1103456; chebi:57876), C11H19N4O11P2, charge -1, SMILES NC1=NC(=O)N([C@@H]2O[C@H](COP(=O)([O-])OP(=O)([O-])OCC[NH3+])[C@@H](O)[C@H]2O)C=C1
- 1-octadecanoyl-2-(5Z,8Z,11Z,14Z-eicosatetraenoyl)-sn-glycerol (MNXM49525; chebi:75728), C41H72O5, charge 0, SMILES CCCCC/C=C\C/C=C\C/C=C\C/C=C\CCCC(=O)O[C@@H](CO)COC(=O)CCCCCCCCCCCCCCCCC

The same reaction in each source database:
- Rhea 80247: 1-octadecanoyl-2-(5Z,8Z,11Z,14Z-eicosatetraenoyl)-sn-glycerol + CDP-ethanolamine = 1-octadecanoyl-2-(5Z,8Z,11Z,14Z)-eicosatetraenoyl-sn-glycero-3-phosphoethanolamine + CMP + H(+)
